# UROC1 deficiency
KEGG variant 131669v1, Homo sapiens
Type: Loss of function
Gene: UROC1  urocanate hydratase 1

## Variations
* mutations; OmimVar: 613012

## Networks
* Histidine metabolism (nt06037)

## Diseases
* Urocanase deficiency (H01233)

## References
* Espinos C et al. Mutations in the urocanase gene UROC1 are associated with urocanic aciduria. J Med Genet 46:407-11 (2009) PMID:19304569
